Rejuvenating Aged Hematopoietic Stem Cells Through Improvement of Mitochondrial Function
Rejuvenating Aged Hematopoietic Stem Cells Through Improvement of Mitochondrial Function. James Moon, et al. Ann Lab Med. 2018 Sep;38(5):395-401. PMC5973912, F1

Abbreviation: ALA, aminolevulinic acid.
